Organism: Homo sapiens

Regulation collected from pathway and interaction resources:
1. [this gene product] ([this gene product]) activates [this gene product] [BioGRID, HINT, HPRD, IntAct, Lit-BM-17, SIGNOR; PMID 16254380, 16808955, 17543365, 18799578, 21734049, 11331580, 12878161, 16828831, 17156811, 18312418, 18799573, 22829933, 26212332, 30503508, 22493164]
2. UBE2D2 (Ubiquitin-conjugating enzyme E2 D2) activates [this gene product] [HINT, Lit-BM-17, SIGNOR, SPIKE; PMID 12878161, 18312418, 19549727, 17145710]
3. BIRC6+RPS27A complex activates [this gene product] [SIGNOR; PMID 34199813]
4. BIRC6+UBA52 complex activates [this gene product] [SIGNOR; PMID 34199813]
5. BIRC6+UBB complex activates [this gene product] [SIGNOR; PMID 34199813]
6. BIRC6+UBC complex activates [this gene product] [SIGNOR; PMID 34199813]
7. RPS27A+UBE2A complex activates [this gene product] [SIGNOR; PMID 34199813]
8. RPS27A+UBE2B complex activates [this gene product] [SIGNOR; PMID 34199813]
9. RPS27A+UBE2C complex activates [this gene product] [SIGNOR; PMID 34199813]
10. RPS27A+UBE2D1 complex activates [this gene product] [SIGNOR; PMID 34199813]
11. RPS27A+UBE2D2 complex activates [this gene product] [SIGNOR; PMID 34199813]
12. RPS27A+UBE2D3 complex activates [this gene product] [SIGNOR; PMID 34199813]
13. RPS27A+UBE2D4 complex activates [this gene product] [SIGNOR; PMID 34199813]
14. RPS27A+UBE2E1 complex activates [this gene product] [SIGNOR; PMID 34199813]
15. RPS27A+UBE2E2 complex activates [this gene product] [SIGNOR; PMID 34199813]
16. RPS27A+UBE2E3 complex activates [this gene product] [SIGNOR; PMID 34199813]
17. RPS27A+UBE2G1 complex activates [this gene product] [SIGNOR; PMID 34199813]
18. RPS27A+UBE2G2 complex activates [this gene product] [SIGNOR; PMID 34199813]
19. RPS27A+UBE2H complex activates [this gene product] [SIGNOR; PMID 34199813]
20. RPS27A+UBE2I complex activates [this gene product] [SIGNOR; PMID 34199813]
21. RPS27A+UBE2J1 complex activates [this gene product] [SIGNOR; PMID 34199813]
22. RPS27A+UBE2J2 complex activates [this gene product] [SIGNOR; PMID 34199813]
23. RPS27A+UBE2K complex activates [this gene product] [SIGNOR; PMID 34199813]
24. RPS27A+UBE2L3 complex activates [this gene product] [SIGNOR; PMID 34199813]
25. RPS27A+UBE2L5 complex activates [this gene product] [SIGNOR; PMID 34199813]
26. RPS27A+UBE2L6 complex activates [this gene product] [SIGNOR; PMID 34199813]
27. RPS27A+UBE2M complex activates [this gene product] [SIGNOR; PMID 34199813]
28. RPS27A+UBE2N complex activates [this gene product] [SIGNOR; PMID 34199813]
29. RPS27A+UBE2NL complex activates [this gene product] [SIGNOR; PMID 34199813]
30. RPS27A+UBE2Q1 complex activates [this gene product] [SIGNOR; PMID 34199813]
31. RPS27A+UBE2Q2 complex activates [this gene product] [SIGNOR; PMID 34199813]
32. RPS27A+UBE2R2 complex activates [this gene product] [SIGNOR; PMID 34199813]
33. RPS27A+UBE2S complex activates [this gene product] [SIGNOR; PMID 34199813]
34. RPS27A+UBE2T complex activates [this gene product] [SIGNOR; PMID 34199813]
35. RPS27A+UBE2U complex activates [this gene product] [SIGNOR; PMID 34199813]
36. RPS27A+UBE2V1 complex activates [this gene product] [SIGNOR; PMID 34199813]
37. RPS27A+UBE2V2 complex activates [this gene product] [SIGNOR; PMID 34199813]
38. RPS27A+UBE2W complex activates [this gene product] [SIGNOR; PMID 34199813]
39. RPS27A+UBE2Z complex activates [this gene product] [SIGNOR; PMID 34199813]
40. TRIM21 (E3 ubiquitin-protein ligase TRIM21) activates [this gene product] [SIGNOR; PMID 18312418]
41. UBA52+UBE2A complex activates [this gene product] [SIGNOR; PMID 34199813]
42. UBA52+UBE2B complex activates [this gene product] [SIGNOR; PMID 34199813]
43. UBA52+UBE2C complex activates [this gene product] [SIGNOR; PMID 34199813]
44. UBA52+UBE2D1 complex activates [this gene product] [SIGNOR; PMID 34199813]
45. UBA52+UBE2D2 complex activates [this gene product] [SIGNOR; PMID 34199813]
46. UBA52+UBE2D3 complex activates [this gene product] [SIGNOR; PMID 34199813]
47. UBA52+UBE2D4 complex activates [this gene product] [SIGNOR; PMID 34199813]
48. UBA52+UBE2E1 complex activates [this gene product] [SIGNOR; PMID 34199813]
49. UBA52+UBE2E2 complex activates [this gene product] [SIGNOR; PMID 34199813]
50. UBA52+UBE2E3 complex activates [this gene product] [SIGNOR; PMID 34199813]
51. UBA52+UBE2G1 complex activates [this gene product] [SIGNOR; PMID 34199813]
52. UBA52+UBE2G2 complex activates [this gene product] [SIGNOR; PMID 34199813]
53. UBA52+UBE2H complex activates [this gene product] [SIGNOR; PMID 34199813]
54. UBA52+UBE2I complex activates [this gene product] [SIGNOR; PMID 34199813]
55. UBA52+UBE2J1 complex activates [this gene product] [SIGNOR; PMID 34199813]
56. UBA52+UBE2J2 complex activates [this gene product] [SIGNOR; PMID 34199813]
57. UBA52+UBE2K complex activates [this gene product] [SIGNOR; PMID 34199813]
58. UBA52+UBE2L3 complex activates [this gene product] [SIGNOR; PMID 34199813]
59. UBA52+UBE2L5 complex activates [this gene product] [SIGNOR; PMID 34199813]
60. UBA52+UBE2L6 complex activates [this gene product] [SIGNOR; PMID 34199813]
61. UBA52+UBE2M complex activates [this gene product] [SIGNOR; PMID 34199813]
62. UBA52+UBE2N complex activates [this gene product] [SIGNOR; PMID 34199813]
63. UBA52+UBE2NL complex activates [this gene product] [SIGNOR; PMID 34199813]
64. UBA52+UBE2Q1 complex activates [this gene product] [SIGNOR; PMID 34199813]
65. UBA52+UBE2Q2 complex activates [this gene product] [SIGNOR; PMID 34199813]
66. UBA52+UBE2R2 complex activates [this gene product] [SIGNOR; PMID 34199813]
67. UBA52+UBE2S complex activates [this gene product] [SIGNOR; PMID 34199813]
68. UBA52+UBE2T complex activates [this gene product] [SIGNOR; PMID 34199813]
69. UBA52+UBE2U complex activates [this gene product] [SIGNOR; PMID 34199813]
70. UBA52+UBE2V1 complex activates [this gene product] [SIGNOR; PMID 34199813]
71. UBA52+UBE2V2 complex activates [this gene product] [SIGNOR; PMID 34199813]
72. UBA52+UBE2W complex activates [this gene product] [SIGNOR; PMID 34199813]
73. UBA52+UBE2Z complex activates [this gene product] [SIGNOR; PMID 34199813]
74. UBB+UBE2A complex activates [this gene product] [SIGNOR; PMID 34199813]
75. UBB+UBE2B complex activates [this gene product] [SIGNOR; PMID 34199813]
76. UBB+UBE2C complex activates [this gene product] [SIGNOR; PMID 34199813]
77. UBB+UBE2D1 complex activates [this gene product] [SIGNOR; PMID 34199813]
78. UBB+UBE2D2 complex activates [this gene product] [SIGNOR; PMID 34199813]
79. UBB+UBE2D3 complex activates [this gene product] [SIGNOR; PMID 34199813]
80. UBB+UBE2D4 complex activates [this gene product] [SIGNOR; PMID 34199813]
81. UBB+UBE2E1 complex activates [this gene product] [SIGNOR; PMID 34199813]
82. UBB+UBE2E2 complex activates [this gene product] [SIGNOR; PMID 34199813]
83. UBB+UBE2E3 complex activates [this gene product] [SIGNOR; PMID 34199813]
84. UBB+UBE2G1 complex activates [this gene product] [SIGNOR; PMID 34199813]
85. UBB+UBE2G2 complex activates [this gene product] [SIGNOR; PMID 34199813]
86. UBB+UBE2H complex activates [this gene product] [SIGNOR; PMID 34199813]
87. UBB+UBE2I complex activates [this gene product] [SIGNOR; PMID 34199813]
88. UBB+UBE2J1 complex activates [this gene product] [SIGNOR; PMID 34199813]
89. UBB+UBE2J2 complex activates [this gene product] [SIGNOR; PMID 34199813]
90. UBB+UBE2K complex activates [this gene product] [SIGNOR; PMID 34199813]
91. UBB+UBE2L3 complex activates [this gene product] [SIGNOR; PMID 34199813]
92. UBB+UBE2L5 complex activates [this gene product] [SIGNOR; PMID 34199813]
93. UBB+UBE2L6 complex activates [this gene product] [SIGNOR; PMID 34199813]
94. UBB+UBE2M complex activates [this gene product] [SIGNOR; PMID 34199813]
95. UBB+UBE2N complex activates [this gene product] [SIGNOR; PMID 34199813]
96. UBB+UBE2NL complex activates [this gene product] [SIGNOR; PMID 34199813]
97. UBB+UBE2Q1 complex activates [this gene product] [SIGNOR; PMID 34199813]
98. UBB+UBE2Q2 complex activates [this gene product] [SIGNOR; PMID 34199813]
99. UBB+UBE2R2 complex activates [this gene product] [SIGNOR; PMID 34199813]
100. UBB+UBE2S complex activates [this gene product] [SIGNOR; PMID 34199813]
101. UBB+UBE2T complex activates [this gene product] [SIGNOR; PMID 34199813]
102. UBB+UBE2U complex activates [this gene product] [SIGNOR; PMID 34199813]
103. UBB+UBE2V1 complex activates [this gene product] [SIGNOR; PMID 34199813]
104. UBB+UBE2V2 complex activates [this gene product] [SIGNOR; PMID 34199813]
105. UBB+UBE2W complex activates [this gene product] [SIGNOR; PMID 34199813]
106. UBB+UBE2Z complex activates [this gene product] [SIGNOR; PMID 34199813]
107. UBC+UBE2A complex activates [this gene product] [SIGNOR; PMID 34199813]
108. UBC+UBE2B complex activates [this gene product] [SIGNOR; PMID 34199813]
109. UBC+UBE2C complex activates [this gene product] [SIGNOR; PMID 34199813]
110. UBC+UBE2D1 complex activates [this gene product] [SIGNOR; PMID 34199813]
111. UBC+UBE2D2 complex activates [this gene product] [SIGNOR; PMID 34199813]
112. UBC+UBE2D3 complex activates [this gene product] [SIGNOR; PMID 34199813]
113. UBC+UBE2D4 complex activates [this gene product] [SIGNOR; PMID 34199813]
114. UBC+UBE2E1 complex activates [this gene product] [SIGNOR; PMID 34199813]
115. UBC+UBE2E2 complex activates [this gene product] [SIGNOR; PMID 34199813]
116. UBC+UBE2E3 complex activates [this gene product] [SIGNOR; PMID 34199813]
117. UBC+UBE2G1 complex activates [this gene product] [SIGNOR; PMID 34199813]
118. UBC+UBE2G2 complex activates [this gene product] [SIGNOR; PMID 34199813]
119. UBC+UBE2H complex activates [this gene product] [SIGNOR; PMID 34199813]
120. UBC+UBE2I complex activates [this gene product] [SIGNOR; PMID 34199813]
121. UBC+UBE2J1 complex activates [this gene product] [SIGNOR; PMID 34199813]
122. UBC+UBE2J2 complex activates [this gene product] [SIGNOR; PMID 34199813]
123. UBC+UBE2K complex activates [this gene product] [SIGNOR; PMID 34199813]
124. UBC+UBE2L3 complex activates [this gene product] [SIGNOR; PMID 34199813]
125. UBC+UBE2L5 complex activates [this gene product] [SIGNOR; PMID 34199813]
126. UBC+UBE2L6 complex activates [this gene product] [SIGNOR; PMID 34199813]
127. UBC+UBE2M complex activates [this gene product] [SIGNOR; PMID 34199813]
128. UBC+UBE2N complex activates [this gene product] [SIGNOR; PMID 34199813]
129. UBC+UBE2NL complex activates [this gene product] [SIGNOR; PMID 34199813]
130. UBC+UBE2Q1 complex activates [this gene product] [SIGNOR; PMID 34199813]
131. UBC+UBE2Q2 complex activates [this gene product] [SIGNOR; PMID 34199813]
132. UBC+UBE2R2 complex activates [this gene product] [SIGNOR; PMID 34199813]
133. UBC+UBE2S complex activates [this gene product] [SIGNOR; PMID 34199813]
134. UBC+UBE2T complex activates [this gene product] [SIGNOR; PMID 34199813]
135. UBC+UBE2U complex activates [this gene product] [SIGNOR; PMID 34199813]
136. UBC+UBE2V1 complex activates [this gene product] [SIGNOR; PMID 34199813]
137. UBC+UBE2V2 complex activates [this gene product] [SIGNOR; PMID 34199813]
138. UBC+UBE2W complex activates [this gene product] [SIGNOR; PMID 34199813]
139. UBC+UBE2Z complex activates [this gene product] [SIGNOR; PMID 34199813]
140. FOXP3 (Forkhead box protein P3) regulates transcription of [this gene product] [HTRIdb; PMID 20554955]
141. Small molecules without a cited paper, each acts on [this gene product]: 36314 [CancerDrugsDB]
142. Binding partners, no direction known: BTBD2 [HPRD, SPIKE; PMID 12878161, 17145710]; TRIM34 [HINT, Lit-BM-17; PMID 16828831, 33961781, 22493164]; TRIM6 [BioGRID, HINT, HPRD, Lit-BM-17; PMID 16775307, 11331580, 16828831]; UBE2D3 [HINT, Lit-BM-17, SPIKE; PMID 18799573, 26212332, 19549727]; UBE2K [HuRI, IntAct; PMID 32296183, 32814053]; UBE2N [HINT, InnateDB, Lit-BM-17; PMID 26212332, 30503508, 26101372, 19549727]

Intercellular roles and location: intracellular

Target: TRIM5
Identifier: Q9C035
Protein name: Tripartite motif-containing protein 5